MNXR150260: phenyllactylglucose:tropine O-phenyllactyltransferase

Reaction: D-glucose + (R)-littorine = Phenyllactylglucose + H(+) + Tropine
Mass and charge balanced.
EC numbers: 2.3.1.-

The same reaction in each source database:
- KEGG R08432 (phenyllactylglucose:tropine O-phenyllactyltransferase): Tropine + Phenyllactylglucose <=> Littorine + D-Glucose
